1,2-Epoxypropane (cpd11188) in ModelSEED biochemistry

formula C3H6O, charge 0, mass 58.0; SMILES CC1CO1; InChIKey GOOHAUXETOMSMM-UHFFFAOYSA-N

Synonyms: 1,2-Propylene oxide; 1,2-propylene oxide; 2,3-epoxypropane; 2-methyloxirane; Propylene oxide; epoxypropane; methyloxacyclopropane; methyloxirane

KEGG C15508; ChEBI 38685

Formed in:
- NADH + O2 + H+ + Propene => H2O + NAD + 1,2-Epoxypropane (rxn04973, EC 1.14.13.69)
Consumed in:
- H2O + 1,2-Epoxypropane <=> 1,2-Propanediol (rxn54126)